MGAT5 (Homo sapiens): relations recorded in Recon X
Pathway Commons derived these pairs by rule from the database's reactions. Any PMIDs belong to those reactions, and may not test the pair.

MGAT5 catalyses a step that follows the step catalysed by MGAT4A [PMID 10024668, 10372966]; SLC35D2 [PMID 10393322, 10395745, 10700233, 15082721, 15607426, 16924681 and 3 more].
MGAT5 catalyses a step that precedes the step catalysed by ENTPD4 [PMID 9556635, 10393803, 10858452].
MGAT5 controls consumption of UDP-N-acetyl-alpha-D-glucosamine(2-) [PMID 10395745, 10700233, 16924681, 18931531, 19403558, 20117844].
MGAT5 controls production of UDP(3-).